# Deferitazole
KEGG drug group DG01736

[Class]
* Vitamin and mineral
* DG01692  Chelator
* DG01691  Iron chelator

[Members]
* D10388  Deferitazole (USAN/INN)
* D10389  Deferitazole Magnesium (USAN)
